RPS11: pathway-derived functional interactions
Reactome functional interaction network. Organism: Homo sapiens.

RPS11 acts on [activation] BMS1, DCAF13, DDX47, DDX49, DDX52, DHX37, EMG1, FBL, IMP3, IMP4, KRR1, MPHOSPH10, NOC4L, NOL6, NOP14, NOP56, NOP58, PDCD11, PWP2, RCL1, RRP36, RRP7A, RRP9, SNU13, TBL3, UTP11, UTP14A, UTP18, UTP20, UTP25, UTP3, UTP6, WDR3, WDR36, WDR46.
RPS11 acts on [catalysis, same complex, shared input] EEF1A1, EIF2S1, EIF2S2, EIF2S3.
RPS11 acts on and is acted on by [catalysis, same complex, same reaction, shared input] RPS13, RPS14, RPS15A, RPS16, RPS2, RPS23, RPS24, RPS27, RPS28, RPS3A, RPS5, RPS6, RPS7, RPS8, RPS9.
RPS11 acts on and is acted on by [catalysis, same complex, shared input] FAU, RPL10, RPL10A, RPL11, RPL12, RPL13, RPL13A, RPL14, RPL15, RPL17, RPL18, RPL18A, RPL19, RPL21, RPL22, RPL23, RPL23A, RPL24, RPL26, RPL27, RPL27A, RPL28, RPL29, RPL3, RPL30, RPL31, RPL32, RPL34, RPL35, RPL35A, RPL36, RPL36A, RPL37, RPL37A, RPL38, RPL39, RPL4, RPL41, RPL5, RPL6, RPL7, RPL7A, RPL8, RPL9, RPLP0, RPLP1, RPLP2, RPS10, RPS12, RPS15, RPS17, RPS18, RPS19, RPS20, RPS21, RPS25, RPS26, RPS27A, RPS29, RPS3, RPS4X, RPS4Y1, RPSA, UBA52.
RPS11 is acted on by [activation, same complex, shared input] CSNK1D, CSNK1E.
RPS11 is acted on by [activation, shared input] EIF5.
RPS11 is acted on by [activation] BUD23, DNAJC3, GRSF1.
RPS11 is acted on by [catalysis, same complex, shared input] NOB1, SECISBP2.
RPS11 is acted on by [catalysis] SEC11A, SEC11C, SPCS1, SPCS2, SPCS3.
RPS11 is functionally linked, without direction, to [same complex, shared input] CASC3, DDOST, EEFSEC, EIF1AX, EIF3A, EIF3B, EIF3C, EIF3D, EIF3E, EIF3F, EIF3G, EIF3H, EIF3I, EIF3J, EIF3K, EIF3L, EIF3M, EIF4A1, EIF4A2, EIF4A3, EIF4B, EIF4E, EIF4G1, EIF4H, EIF5B, ETF1, GSPT1, GSPT2, IMPACT, MAGOH, MAGOHB, NCBP1, NCBP2, PABPC1, PPP2CA, PPP2R1A, PPP2R2A, RBM8A, RNPS1, RPN1, RPN2, SEC61B, SEC61G, SMG1, SMG5, SMG6, SMG7, SMG8, SMG9, SRP14, SRP19, SRP54, SRP68, SRP72, SRP9, SRPRA, SRPRB, SSR1, SSR2, SSR3, SSR4, TRAM1, UPF1, UPF2, UPF3A, UPF3B.
RPS11 is functionally linked, without direction, to [same complex] BYSL, EIF2AK4, GCN1, LTV1, PNO1, RIOK1, RIOK2, RPP14, RPP21, RPP25, RPP30, RPP38, RPP40, TSR1.
RPS11 is functionally linked, without direction, to [same reaction] FCF1, FTSJ3, HEATR1, NIP7, NOL11, RPS27L, UTP15, UTP4, WDR43, WDR75.
RPS11 is functionally linked, without direction, to [shared input] DCP1A, EEF2, PNRC2, RIOK3.